A drug

[Properties]
- Type: Cellular therapy product

[Efficacy]
- Antineoplastic, Anti-CD19 CAR-T cell

[Diseases]
- Large B-cell lymphoma

[Targets]
- CD19

[Pathways of the targets]
- PI3K-Akt signaling pathway (hsa04151)
- Hematopoietic cell lineage (hsa04640)
- B cell receptor signaling pathway (hsa04662)

The drug described above: Axicabtagene ciloleucel (USAN)
KEGG drug D11144
Also called: Yescarta (TN)

[Classification]
- Anatomical Therapeutic Chemical (ATC) classification > L ANTINEOPLASTIC AND IMMUNOMODULATING AGENTS > L01 ANTINEOPLASTIC AGENTS > L01X OTHER ANTINEOPLASTIC AGENTS > L01XL Antineoplastic cell and gene therapy > L01XL03 Axicabtagene ciloleucel
- Target-based classification of drugs > Cell surface molecules and ligands > Other cell surface molecules > CD molecules > CD19
- New drug approvals in the USA [br08319.html] > Cellular and gene therapy products
- New drug approvals in Europe [br08329.html] > European public assessment reports (EPAR) authorised medicine
- New drug approvals in Europe [br08329.html] > Cellular and gene therapy products
- New drug approvals in Japan [br08318.html] > Cellular and gene therapy products
- New drug approvals in the USA, Europe and Japan [br08328.html] > Approval dates by FDA, EMA and PMDA

[Comment]
- ATC code: L01XL03
- Product: D11144<US>

[Cross-references]
- PubChem: 376219068
